Organism: Homo sapiens
Source: UniProt keyword, keyword

Members (12):
- AIM2, CARD8, CASP4, DDX3X, DHX33, GSDMD, NLRC4, NLRP1, NLRP3, NLRP6, NLRP9, PYCARD

Category: Inflammasome